# N5x-N5y:*-C1b:C8x+C8x-C8x+C8x
KEGG reaction class RC00795 (atom-type changes at the reaction centre, the different atoms and the matched atoms)

Substrate-product pairs
  Pyridine / Heteropyrithiamine
  3,4-Dihydroxypyridine / 3-(3,4-Dihydroxypyridin-1-yl)-L-alanine

Reactions
  Thiamine + Pyridine <=> Heteropyrithiamine + 5-(2-Hydroxyethyl)-4-methylthiazole (R02863)
  O-Acetyl-L-serine + 3,4-Dihydroxypyridine + H+ <=> 3-(3,4-Dihydroxypyridin-1-yl)-L-alanine + Acetate (R04091)

Orthologs
  thiamine pyridinylase [EC:2.5.1.2] (K10811)
